Glycosphingolipid biosynthesis - globo series (KEGG pathway)

12 reactions in ModelSEED biochemistry, ordered through shared intermediates.

1. GDP-L-fucose + Galactosylgloboside <=> GDP + Globo-H
  galactoside 2-alpha-L-fucosyltransferase / xyloglucan alpha-(1,2)-fucosyltransferase (FUT1) (FT1), rxn31285; EC 2.4.1.69
2. H2O + Globoside <=> N-Acetyl-D-chondrosamine + Globotriaosylceramide
  R_R05963_c, rxn31484
3. H2O + Globotriaosylceramide <=> Galactose + LacCer
  unnamed reaction, rxn39559
4. UDP-galactose + LacCer <=> UDP + Globotriaosylceramide
  unnamed reaction, rxn39558
5. UDP-N-acetyl-D-galactosamine + Globotriaosylceramide <=> UDP + Globoside
  unnamed reaction, rxn39560
6. UDP-galactose + Globoside <=> UDP + Galactosylgloboside
  unnamed reaction, rxn39561
7. UDP-N-acetylglucosamine + Galactosylgloboside <=> UDP + (Gal)3(GalNAc)1(Glc)1(GlcNAc)1(Cer)1
  unnamed reaction, rxn39515
8. UDP-galactose + (Gal)3(GalNAc)1(Glc)1(GlcNAc)1(Cer)1 <=> UDP + (Gal)4(GalNAc)1(Glc)1(GlcNAc)1(Cer)1
  unnamed reaction, rxn39516
9. GDP-L-fucose + (Gal)4(GalNAc)1(Glc)1(GlcNAc)1(Cer)1 <=> GDP + (Gal)4(GalNAc)1(Glc)1(GlcNAc)1(LFuc)1(Cer)1
  unnamed reaction, rxn39517
10. UDP-N-acetyl-D-galactosamine + Globoside <=> UDP + IV3GalNAca-Gb4Cer
  unnamed reaction, rxn39562
11. H2O + IV3GalNAca-Gb4Cer <=> N-Acetyl-D-chondrosamine + Globoside
  unnamed reaction, rxn39563
12. CMP-N-acetylneuraminate + Galactosylgloboside <=> CMP + Monosialylgalactosylgloboside
  unnamed reaction, rxn39564